Caption: (i) CH3CH2NO2 or CH3NO2, HOAc/n-BuNH2, 95 °C, 72 h; (ii) CH2(CN)COOEt, PPh3/HOAc, 110 °C, 8 h, 63∼69%; (iii) CH2(CN)2, EtOH, r.t, 6–24 h, 49∼70%; (iv) Pd(dppf)Cl2, Cs2CO3, 1,2-dimethoxyethane (DME), reflux, 8–12 h.
Paper: Discovery of Novel Antitumor Dibenzocyclooctatetraene Derivatives and Related Biphenyls as Potent Inhibitors of NF-κB Signaling Pathway. Fang-Lin Yu, et al. Bioorg Med Chem. ;22(1):325-333. PMC3899348, SF2
Pathway figure: (i) CH3CH2NO2 or CH3NO2, HOAc/n-BuNH2, 95 °C, 72 h; (ii) CH2(CN)COOEt, PPh3/HOAc, 110 °C, 8 h, 63∼69%; (iii) CH2(CN)2, EtOH, r.t, 6–24 h, 49∼70%; (iv) Pd(dppf)Cl2, Cs2CO3, 1,2-dimethoxyethane (DME), reflux, 8–12 h
